RCBTB1 (Homo sapiens): relations recorded in Comparative Toxicogenomics Database
Gene-to-gene relations here were derived automatically, often by joining two papers through a shared chemical. They need not mean that one gene acts on the other.

RCBTB1 has its expression controlled by PIK3CA [PMID 20453058].
RCBTB1 is affected by 14-Deoxy-11,12-didehydroandrographolide [PMID 22101062]; 2,2',4,4',5,5'-hexachlorobiphenyl [PMID 20638727]; 4,4'-sulfonyldiphenol [PMID 31601247]; Arsenic [PMID 25304211]; N(alpha)-methyl-L-tryptophan [PMID 31054353]; Resveratrol [PMID 23557933]; aflatoxin B1 [PMID 20106945]; all-trans-retinoic acid [PMID 33167477]; benzo[a]pyrene [PMID 27901495]; benzo[a]pyrene diol epoxide I [PMID 20382639]; copper(II) sulfate [PMID 19549813]; coumestrol [PMID 19167446]; cyclosporin A [PMID 20106945]; fluoxetine [PMID 37386098]; methyl methanesulfonate [PMID 23649840]; paracetamol [PMID 22230336]; quercetin [PMID 21632981]; valproic acid [PMID 15901671, 29154799].